Relations of Homo sapiens TPTE2P5 in Comparative Toxicogenomics Database, through Pathway Commons

TPTE2P5 is affected by acrylamide [PMID 32763439]; aflatoxin B1 [PMID 30157460]; benzo[e]pyrene [PMID 30157460]; bisphenol A [PMID 29718440, 31715268]; cisplatin [PMID 27392435]; diuron [PMID 35967413]; methapyrilene [PMID 30157460]; nickel atom [PMID 24768652]; silicon dioxide [PMID 25895662]; sodium arsenite [PMID 34032870]; triclosan [PMID 30510588].